Ethanolamine-phosphate cytidylyltransferase (PECT1, UniProt Q9ZVI9)

Organism: Arabidopsis thaliana
EC: 2.7.7.14

Function:
Ethanolamine-phosphate cytidylyltransferase, localized to the mitochondria outer membrane, catalyzes the conversion of phosphoethanolamine to CDP-ethanolamine.

Reactions catalysed:
Cytidine triphosphate + O-Phosphoethanolamine => Pyrophosphate + CDP-ethanolamine